# T-box(Asp) - Streptococcaceae

Organism: Streptococcaceae
Source: RegPrecise 3
Regulator type: RNA regulatory element
Genomes: Lactococcus lactis subsp. cremoris SK11 (3 genes); Lactococcus lactis subsp. lactis Il1403 (3 genes)

Regulated gene orthologs, most conserved first:
- hisS (Histidyl-tRNA synthetase (EC 6.1.1.21)): 2 of 2 genomes (LACR_2228, L0342)
- yueA (Diadenosine tetraphosphate (Ap4A) hydrolase and other HIT family hydrolases): 2 of 2 genomes (LACR_2227, L25433)
- aspS (Aspartyl-tRNA synthetase (EC 6.1.1.12)): 2 of 2 genomes (LACR_2226, L0346)

Biological process: Amino acid metabolism
Effector: Asp-tRNA
Regulator family: RF00230
